DNA N(6)-methyladenine demethylase
Rhea reaction RHEA:49524

Enzyme classification: EC 1.14.11.51, DNA N(6)-methyladenine demethylase
Equation: an N(6)-methyl-2'-deoxyadenosine in DNA + 2-oxoglutarate + O2 = a 2'-deoxyadenosine in DNA + formaldehyde + succinate + CO2
Participants:
- an N(6)-methyl-2'-deoxyadenosine in DNA: GENERIC:12419; reactive part N(6)-methyl-dAMP residue (CHEBI:90616)
- 2-oxoglutarate [2-oxoglutarate(2−)]: CHEBI:16810; formula C5H4O5, charge -2; SMILES O=C([O-])CCC(=O)C(=O)[O-]
- O2 [dioxygen]: CHEBI:15379; formula O2, charge 0; SMILES O=O
- a 2'-deoxyadenosine in DNA: GENERIC:12418; reactive part dAMP residue (CHEBI:90615)
- formaldehyde: CHEBI:16842; formula CH2O, charge 0; SMILES C=O
- succinate [succinate(2−)]: CHEBI:30031; formula C4H4O4, charge -2; SMILES O=C([O-])CCC(=O)[O-]
- CO2 [carbon dioxide]: CHEBI:16526; formula CO2, charge 0; SMILES O=C=O
Reaction SMILES (left to right): *O[C@H]1C[C@H](N2C=NC3=C2N=CN=C3NC)O[C@@H]1COP(*)(=O)[O-].O=C([O-])CCC(=O)C(=O)[O-].O=O>>*O[C@H]1C[C@H](N2C=NC3=C2N=CN=C3N)O[C@@H]1COP(*)(=O)[O-].[H]C([H])=O.O=C([O-])CCC(=O)[O-].O=C=O
Status: approved, chemically balanced.
Gene Ontology function: GO:0141131 DNA N6-methyladenine demethylase activity
Cross-references: MetaCyc RXN-17812

Enzymes curated in Swiss-Prot (10 proteins, 5 organisms):
- Arabidopsis thaliana (Mouse-ear cress): ALKBH1B, Probable DNA N(6)-methyladenine demethylase ALKBH1B (F4JFR7; physiological direction left-to-right; by similarity); ALKBH1D, DNA N(6)-methyladenine demethylase ALKBH1D (F4KAV2; physiological direction left-to-right; experimental; PMID:38432357); ALKBH1C, DNA N(6)-methyladenine demethylase ALKBH1C (Q9LJH2; physiological direction left-to-right; experimental; PMID:38432357); ALKBH1A, DNA N(6)-methyladenine demethylase ALKBH1A (Q9SA98; physiological direction left-to-right; experimental; PMID:38432357)
- Drosophila melanogaster (Fruit fly): Tet, Methylcytosine dioxygenase TET (M9NEY8; experimental; PMID:30078725, PMID:25936838)
- Homo sapiens (Human): ALKBH1, Nucleic acid dioxygenase ALKBH1 (Q13686; experimental; PMID:30017583, PMID:30392959); ALKBH4, Alpha-ketoglutarate-dependent dioxygenase alkB homolog 4 (Q9NXW9; physiological direction left-to-right; by similarity)
- Mus musculus (Mouse): Alkbh1, Nucleic acid dioxygenase ALKBH1 (P0CB42; curator inference; PMID:27027282); Alkbh4, Alpha-ketoglutarate-dependent dioxygenase alkB homolog 4 (Q9D8F1; physiological direction left-to-right; experimental; PMID:30982744)
- Caenorhabditis elegans: nmad-1, DNA N6-methyl adenine demethylase (Q8MNT9; curator inference; PMID:25936839)

Literature: PMID:27027282
